Therapeutics under clinical trials targeting the cytokine storm in SARS-CoV-2 infection
Inflammation Triggered by SARS-CoV-2 and ACE2 Augment Drives Multiple Organ Failure of Severe COVID-19: Molecular Mechanisms and Implications. Masae Iwasaki, et al. Inflammation. 2021;44(1):13-34. PMC7541099, F2

The therapeutics under clinical trials targeting the cytokine storm in SARS-CoV-2 infection. SARS-CoV-2 attaches to ACE2 and enters the host cell. Viral components are recognized by the MyD88 pathway in the endosome, leading to the releases of IL-6 and NFκB from immune cells including macrophages, monocytes, and dendrites. The possession of ACE2 by the virus causes the accumulation of Ang2 in the extracellular space. After the activation of AT1aR by excess Ang2 binding, sIL-6R is produced from the shedding of mIL-6R by ADAM10 and ADAM17 with a release of sTNFα from macrophages, mesenchymal stem cells (MSCs), and dendritic cells (DCs). IL-6 binds to the target cells via two signaling pathways: classic signaling only for specific immune cells, and trans-signaling for any cells including the immune cells, epithelial cells, and fibroblasts. In the classic signaling pathway, IL-6 binds to mIL-6R on the immune cells and activates B cells or differentiates CD8+ T cells, helper T cells, and Th17 cells, which triggers an anti-inflammation response. There is a negative feedback mechanism to the JAK-STAT pathway by SOCS3. In trans-signaling, IL-6/sIL-6R complex can bind to gp130 following the release of proinflammatory cytokines and IL-6 via three intracellular pathways without SOCS3 negative feedback. Since gp130 is highly expressed on almost all types of cells including the immune cells, sIL-6R shedding by ADAM17 provokes a surge of IL-surge mostly via trans-signaling. IL-6 stimulates the production of IL-6 and IL-17α from Th17 cells, resulting an IL-6 burst in its amplification cycle. The proinflammation cytokines increase vascular permeability and cell migration, enhancing the inflammation response. IL-6 also stimulates megakaryocytes, renal mesangial cells, and hepatocytes with the subsequent inflammatory response and vital organ injury. ARB/ACE-I, angiotensin receptor blocker/ACE2 inhibitor; AT1aR, angiotensin receptor subtype 1a; C3, complement component 3; E-cadherin, epithelial cadherin; gp130, glycoprotein 130; IL, interleukin; JAK, Janus kinase; MAPK, mitogen-activated protein kinase; MCP-1, monocyte chemoattractant protein 1; mIL-6R, membrane interleukin 6 receptor; MMP9, matrix metallopeptidase 9; MyD88, myeloid differentiation primary response 88; NFκB, nuclear factor kappa-light-chain-enhancer of activated B cells; NFκB, nuclear factor kappa B; PI3K/Akt, phosphoinositide-3-kinase/protein Kinase B; SARS-CoV-2, severe acute respiratory syndrome coronavirus 2; sIL-6R, soluble interleukin 6 receptor; SOCS3, the suppressor of cytokine signaling-3; STAT3, signal transducers and activators of transcription; sTNFα, soluble tumor necrosis factor alpha; Tfh, follicular helper T cell; Th0, naive T cell; Th17, T helper 17 cell; TMPRSS2, transmembrane protease serine 2; TNFα, tumor necrosis factor alpha; TPO, thrombopoietin; VEGF, vascular endothelial growth factor.

Automatic matches of the figure's words to Homo sapiens gene names (unchecked): ADAM17, ACE2, MYD88, MSC, SOCS3, MAK, STAT3, MMP9, CDH1, CRP, TPO, C3
